N-terminal Xaa-Pro-Lys N-methyltransferase 1 (gene NTMT1, UniProt Q9BV86, HMDBP11868, locus 9q34.11); also called Alpha N-terminal protein methyltransferase 1A, Methyltransferase-like protein 11A, N-terminal RCC1 methyltransferase, X-Pro-Lys N-terminal protein methyltransferase 1A, NTM1A

Organism: Homo sapiens
EC: 2.1.1.244
Specific function: Alpha-N-methyltransferase that methylates the N-terminus of target proteins containing the N-terminal motif [Ala/Pro/Ser]-Pro-Lys when the initiator Met is cleaved. Specifically catalyzes mono-, di- or tri-methylation of exposed alpha-amino group of Ala or Ser residue in the [Ala/Ser]-Pro-Lys motif and mono- or di-methylation of Pro in the Pro-Pro-Lys motif. Responsible for the N-terminal methylation of KLHL31, MYL2, MYL3, RB1, RCC1, RPL23A and SET. Required during mitosis for normal bipolar spindle formation and chromosome segregation via its action on RCC1.
Domains: Methyltransf_PK (PF05891)

Reactions:
S-Adenosylmethionine + N-terminal-(A,S)PK-[protein] = S-Adenosylhomocysteine + N-terminal-N,N,N-trimethyl-N-(A,S)PK-[protein] (experimental data)
S-Adenosylmethionine + N-terminal-PPK-[protein] = S-Adenosylhomocysteine + N-terminal-N,N-dimethyl-N-PPK-[protein] (experimental data)

Associated metabolites:
S-Adenosylmethionine; S-Adenosylhomocysteine

Gene Ontology:
Biological process: chromosome segregation; N-terminal peptidyl-alanine trimethylation; N-terminal peptidyl-proline dimethylation; N-terminal peptidyl-serine dimethylation; N-terminal peptidyl-serine trimethylation; spindle organization
Cellular component: cytoplasm; nucleus
Molecular function: protein methyltransferase activity